Reaction: diphosphate + a glycyl-[tRNAGly] + AMP = glycine + ATP + a tRNAAla
Not balanced or not checked.

The same reaction in each source database:
- MetaCyc: a tRNAAla + glycine + ATP => a glycyl-[tRNAAla] + diphosphate + AMP

Names: alanine--tRNA ligase
EC numbers: 6.1.1.7 (alanine--tRNA ligase)
Source identifiers: MetaCyc RXN-23938
MetaNetX MNXR200406
